Chorismate biosynthesis in Neisseria meningitidis serogroup B (strain ATCC BAA-335 / MC58)

Class: Metabolic intermediate biosynthesis

Sub-pathway: chorismate from D-erythrose 4-phosphate and phosphoenolpyruvate
Step 2 of 7: 3-dehydroquinate synthase, gene aroB (NMB1814), UniProt Q9JY01, EC 4.2.3.4
  7-phospho-2-dehydro-3-deoxy-D-arabino-heptonate = 3-dehydroquinate + phosphate [RHEA:21968]
  Cofactors: NAD(+), Co(2+), Zn(2+)
  Location: Cytoplasm
  Function: Catalyzes the conversion of 3-deoxy-D-arabino-heptulosonate 7-phosphate (DAHP) to dehydroquinate (DHQ).
  Evidence for the pathway: by sequence model
Step 3 of 7: 3-dehydroquinate dehydratase, gene aroD (NMB1446), UniProt Q9JYT0, EC 4.2.1.10
  3-dehydroquinate = 3-dehydroshikimate + H2O [RHEA:21096]
  Function: Involved in the third step of the chorismate pathway, which leads to the biosynthesis of aromatic amino acids. Catalyzes the cis-dehydration of 3-dehydroquinate (DHQ) and introduces the first double bond of the aromatic ring to yield 3-dehydroshikimate.
  Evidence for the pathway: by sequence model
Step 4 of 7: Shikimate dehydrogenase (NADP(+)), gene aroE (NMB0358), UniProt P56992, EC 1.1.1.25
  shikimate + NADP(+) = 3-dehydroshikimate + NADPH + H(+) [RHEA:17737]
  Function: Involved in the biosynthesis of the chorismate, which leads to the biosynthesis of aromatic amino acids. Catalyzes the reversible NADPH linked reduction of 3-dehydroshikimate (DHSA) to yield shikimate (SA).
  Evidence for the pathway: by sequence model
Step 5 of 7: Putative shikimate kinase, gene aroK (NMB1813), UniProt P63600, EC 2.7.1.71
  shikimate + ATP = 3-phosphoshikimate + ADP + H(+) [RHEA:13121]
  Cofactors: Mg(2+)
  Location: Cytoplasm
  Function: Catalyzes the specific phosphorylation of the 3-hydroxyl group of shikimic acid using ATP as a cosubstrate.
  Evidence for the pathway: by sequence model
Step 6 of 7: 3-phosphoshikimate 1-carboxyvinyltransferase, gene aroA (NMB1432), UniProt Q9JYU1, EC 2.5.1.19
  3-phosphoshikimate + phosphoenolpyruvate => 5-O-(1-carboxyvinyl)-3-phosphoshikimate + phosphate [RHEA:21256]
  Location: Cytoplasm
  Evidence for the pathway: by sequence model
Step 7 of 7: Chorismate synthase, gene aroC (NMB1680), UniProt Q9JY99, EC 4.2.3.5
  5-O-(1-carboxyvinyl)-3-phosphoshikimate = chorismate + phosphate [RHEA:21020]
  Cofactors: FMNH2
  Function: Catalyzes the anti-1,4-elimination of the C-3 phosphate and the C-6 proR hydrogen from 5-enolpyruvylshikimate-3-phosphate (EPSP) to yield chorismate, which is the branch point compound that serves as the starting substrate for the three terminal pathways of aromatic amino acid biosynthesis. This reaction introduces a second double bond into the aromatic ring system.
  Evidence for the pathway: by sequence model
